Signaling and gene regulation of the canonical cell autonomous unfolded protein response (UPR)
The UPR in Neurodegenerative Disease: Not Just an Inside Job. Anna Maria van Ziel, et al. Biomolecules. 2020 Aug;10(8):1090. PMC7465596, F1

Signaling and gene regulation of the canonical cell autonomous unfolded protein response (UPR). The accumulation of unfolded proteins in the endoplasmic reticulum (ER) induces the three signaling cascades initiated by the transmembrane proteins: IRE1, ATF6 and PERK. This results in the inhibition of protein translation through PERK and the production of active transcription factors: XBP1s, ATF6 and ATF4 via IRE1, ATF6 and PERK, respectively. Upon translocation to the nucleus, XBP1s and ATF6 bind in different compositions to specific promoter sequences, including ERSE, ERSE-II and UPRE, and initiate transcription of multiple UPR genes, including ER chaperones and ERAD genes. Nuclear ATF4 binds the CARE promoter motif and induces CHOP transcription, which in turn increases GADD34 levels, thereby providing negative feedback in the PERK pathway. For details see main text.

Text mining of the figure suggests these Homo sapiens genes: ATF6, EIF2A, ATF4, XBP1
Text mining of the figure suggests these Mus musculus genes: Atf6, Eif2a, Atf4, Xbp1
